A human signalling or metabolic network element (an asterisk marks a variant)

[Definition]
IGF2 -> IGF1R -> PI3K -> PIP3 -> AKT -> MTOR -> S6K

[Steps]
Step 1: IGF2 activates IGF1R.
Step 2: IGF1R activates PI3K (PIK3CA, PIK3CB, PIK3CD).
Step 3: PI3K leads to PIP3 (Phosphatidylinositol-3, 4, 5-trisphosphate).
Step 4: PIP3 activates AKT (AKT1, AKT2, AKT3).
Step 5: AKT activates MTOR.
Step 6: MTOR activates S6K (RPS6KB1, RPS6KB2).

[Metabolites]
  Phosphatidylinositol-3,4,5-trisphosphate (C05981)

[Genes]
  IGF2; insulin like growth factor 2 (GeneID 3481)
  IGF1R; insulin like growth factor 1 receptor (GeneID 3480)
  PIK3CA; phosphatidylinositol-4,5-bisphosphate 3-kinase catalytic subunit alpha (GeneID 5290)
  PIK3CB; phosphatidylinositol-4,5-bisphosphate 3-kinase catalytic subunit beta (GeneID 5291)
  PIK3CD; phosphatidylinositol-4,5-bisphosphate 3-kinase catalytic subunit delta (GeneID 5293)
  AKT1; AKT serine/threonine kinase 1 (GeneID 207)
  AKT2; AKT serine/threonine kinase 2 (GeneID 208)
  AKT3; AKT serine/threonine kinase 3 (GeneID 10000)
  MTOR; mechanistic target of rapamycin (GeneID 2475)
  RPS6KB1; ribosomal protein S6 kinase B1 (GeneID 6198)
  RPS6KB2; ribosomal protein S6 kinase B2 (GeneID 6199)

Name of this network: IGF2-IGF1R-PI3K signaling pathway
KEGG network element N00234, Homo sapiens
Type: Reference

[Network maps]
  Hepatocellular carcinoma (nt06263)
  PI3K signaling (cancer) (nt06214)

[Pathways]
  PI3K-Akt signaling pathway (hsa04151)

[References]
  Aaltonen KE et al. Association between insulin-like growth factor-1 receptor (IGF1R) negativity and poor prognosis in a cohort of women with primary breast cancer. BMC Cancer 14:794 (2014) doi:10.1186/1471-2407-14-794
  Iams WT and Lovly CM. Molecular Pathways: Clinical Applications and Future Direction of Insulin-like Growth Factor-1 Receptor Pathway Blockade. Clin Cancer Res 21:4270-7 (2015) doi:10.1158/1078-0432.CCR-14-2518
